Cyclic GMP
Danio rerio, Comparative Toxicogenomics Database, MeSH D006152

Interactions in context:
- SLC22A7A protein binds to Cyclic GMP (PMID 29030288)
